Fluoxetine
Xenopus laevis, Comparative Toxicogenomics Database, MeSH D005473

Fluoxetine results in increased expression of mRNA:
- IL1B (PMID 20886500)

Interactions in context:
- Fluoxetine inhibits the reaction [[beta-apocarotenoid-14',13'-dioxygenase results in increased activity of ADORA1 protein] promotes the reaction [[KCNJ3 protein co-treated with KCNJ6 protein] results in increased transport of Potassium]] (PMID 12684268)

Effects on cell and tissue processes:
- Fluoxetine inhibits the reaction [Ivermectin results in increased pigmentation], in Tissues (PMID 26443706)
